A KEGG ortholog group

[Functional classification]
* KEGG Orthology (KO) > Brite Hierarchies > Protein families: signaling and cellular processes > Secretion system
* Enzymes > 3. Hydrolases > 3.4  Acting on peptide bonds (peptidases) > 3.4.23  Aspartic endopeptidases > 3.4.23.43  prepilin peptidase
* Secretion system > Type II secretion system > Competence-related DNA transformation transporter (DNA-T) core components

Name of this ortholog: leader peptidase (prepilin peptidase) / N-methyltransferase
KEGG ortholog K02236
Symbol: comC
EC: 3.4.23.43, 2.1.1.-

[Genes in model organisms]
* Bacillus subtilis subsp. subtilis 168: comC

[Cross-references]
* COG: COG1989
* GO: 0008978
